Curated chemical-gene interactions, Comparative Toxicogenomics Database
Organism: Homo sapiens

The compound results in increased activity of protein:
- ESR1 (PMID 16756374)

Compound: Phosphites (MeSH D017905)
